Caption: Mediators and protective mechanisms that regulate oxidative stress. (A) Oxidative stress is imbalance between harmful ROS and neutralizing antioxidants. ROS can be formed by either intrinsic or extrinsic factors, with a network of intracellular free radical scavenger systems designed to maintain redox homeostasis and protect against cellular damage. (B) Metabolism is key regulator of intracellular antioxidants NADPH, glutathione, and the thioredoxin pathway. For clarity, tricarboxylic acid cycle and glycolysis have been abbreviated. ASC = alanine/serine/cysteine transporter subfamily; αKG = α-ketoglutarate; Cit = citrate; Cys = cysteine; Cys2 = cystine; EAA = essential amino acids; Glu = glutamate; Gln = glutamine; Gluc = glucose; Gluc-6P = glucose 6-phosphate; GLUT1 = glucose transporter 1; Gly = glycine; GSH = glutathione; GSSG = oxidized glutathione; L = system L amino acid transporter; Lact = lactate; Mal = malate; MCT4 = monocarboxylate transporter 4; NADPH = reduced nicotinamide adenine dinucleotide phosphate; NADP+ = nicotinamide adenine dinucleotide phosphate; OAA = oxaloacetate; Pyr = pyruvate; TCA = tricarboxylic acid cycle; TrxRox = oxidized thioredoxin reductase; TrxRRed = reduced thioredoxin reductase; Trx-(S2) = thioredoxin-disulfide reductase; Trx-(SH2) = thioredoxin-dithiol reductase; xC− = system xC−.
Paper: Latest Advances in Imaging Oxidative Stress in Cancer. Hannah E. Greenwood, et al. J Nucl Med. 2021 Nov;62(11):1506-1510. PMC7611938, F1
Pathway figure: Latest Advances in Imaging Oxidative Stress in Cancer
